Pentose and Glucuronate Interconversions in Escherichia coli str. K-12 substr. DH10B
Subsystem of iECDH10B_1368, a genome-scale metabolic model of Escherichia coli str. K-12 substr. DH10B. It holds 1 reaction and 1 gene.

- D-Mannonate + NAD+ ⇌ D-Fructuronate + H+ + NADH in the cytosol. Mannonate oxidoreductase (EC 1.1.1.57), encoded by ydfI [ECDH10B_1673].